Target: integrin α1β1
Class: catalytic receptor
Family: Integrins
Subunits: integrin, alpha 1 subunit|integrin, beta 1 subunit (fibronectin receptor, beta polypeptide, antigen CD29 includes MDF2, MSK12)

Ligands:
- obtustatin (inhibitor, inhibition; pIC50 9.1; human; PMID 12727812)